Participants:
- beta-D-Man-(1->4)-[alpha-D-Gal-(1->6)]-beta-D-Man-(1->4)-beta-D-Man-(1->4)-D-Man [β-D-Manp-(1→4)-[α-D-Galp-(1→6)]-β-D-Manp-(1→4)-β-D-Manp-(1→4)-D-Manp]: CHEBI:189417; formula C30H52O26, charge 0; SMILES OC[C@H]1O[C@@H](OC[C@H]2O[C@@H](O[C@H]3[C@H](O)[C@H](O)[C@H](O[C@H]4[C@H](O)[C@H](O)C(O)O[C@@H]4CO)O[C@@H]3CO)[C@@H](O)[C@@H](O)[C@@H]2O[C@@H]2O[C@H](CO)[C@@H](O)[C@H](O)[C@@H]2O)[C@H](O)[C@@H](O)[C@H]1O
- H2O [water]: CHEBI:15377; formula H2O, charge 0; SMILES O
- beta-D-Man-(1->4)-beta-D-Man-(1->4)-beta-D-Man-(1->4)-D-Man [β-D-Manp-(1→4)-β-D-Manp-(1→4)-β-D-Manp-(1→4)-D-Manp]: CHEBI:62973; formula C24H42O21, charge 0; SMILES OC[C@H]1O[C@@H](O[C@H]2[C@H](O)[C@H](O)[C@H](O[C@H]3[C@H](O)[C@H](O)[C@H](O[C@H]4[C@H](O)[C@H](O)C(O)O[C@@H]4CO)O[C@@H]3CO)O[C@@H]2CO)[C@@H](O)[C@@H](O)[C@@H]1O
- D-galactose [D-galactopyranose]: CHEBI:4139; formula C6H12O6, charge 0; SMILES OC[C@H]1OC(O)[C@H](O)[C@@H](O)[C@H]1O
Reaction SMILES (left to right): OC[C@H]1O[C@@H](OC[C@H]2O[C@@H](O[C@H]3[C@H](O)[C@H](O)[C@H](O[C@H]4[C@H](O)[C@H](O)C(O)O[C@@H]4CO)O[C@@H]3CO)[C@@H](O)[C@@H](O)[C@@H]2O[C@@H]2O[C@H](CO)[C@@H](O)[C@H](O)[C@@H]2O)[C@H](O)[C@@H](O)[C@H]1O.[H]O[H]>>OC[C@H]1O[C@@H](O[C@H]2[C@H](O)[C@H](O)[C@H](O[C@H]3[C@H](O)[C@H](O)[C@H](O[C@H]4[C@H](O)[C@H](O)C(O)O[C@@H]4CO)O[C@@H]3CO)O[C@@H]2CO)[C@@H](O)[C@@H](O)[C@@H]1O.OC[C@H]1OC(O)[C@H](O)[C@@H](O)[C@H]1O
Status: approved, chemically balanced.

Enzymes curated in Swiss-Prot (1 proteins, 1 organisms):
- Oryza sativa subsp. japonica (Rice): Os10g0493600, Alpha-galactosidase (Q9FXT4; physiological direction left-to-right; experimental; PMID:12423882)

Literature: PMID:12423882

These participants make up RHEA:70351: beta-D-Man-(1->4)-[alpha-D-Gal-(1->6)]-beta-D-Man-(1->4)-beta-D-Man-(1->4)-D-Man + H2O = beta-D-Man-(1->4)-beta-D-Man-(1->4)-beta-D-Man-(1->4)-D-Man + D-galactose
